References for The Beauvericin (Beauvericin) Family (TC 1.D.12)
============================================================

Kouri, K., M. Lemmens, and R. Lemmens-Gruber. (2003). Beauvericin-induced channels in ventricular myocytes and liposomes. Biochim. Biophys. Acta 1609: 203-210.
Mallebrera, B., A. Prosperini, G. Font, and M.J. Ruiz. (2018). In vitro mechanisms of Beauvericin toxicity: A review. Food Chem Toxicol 111: 537-545.